Possible Homo sapiens genes, matched automatically to the figure's text: PASK, EPCAM, ENPP1, BPI, RSAD2, UBA7, HERC5, IRF3, MX1, STAT2, PARP9, OAS2, IRF9, ADAR

Caption: Genes within the pathway showing differential expression are highlighted in colour. The colour intensity indicates the degree of elevated expression in Suffolk (red) or in Texel (green). Grey shading indicates genes that were not differentially expressed; white shading represents genes in the pathway not represented on the RNA-seq data.
Paper: Variation in the Ovine Abomasal Lymph Node Transcriptome between Breeds Known to Differ in Resistance to the Gastrointestinal Nematode. Albin M. Ahmed, et al. PLoS One. 2015;10(5):e0124823. PMC4433221, Fig 6
Pathway figure: Variation in the Ovine Abomasal Lymph Node Transcriptome between Breeds Known to Differ in Resistance to the Gastrointestinal Nematode
